ARHGAP11A: pathway-derived functional interactions
Reactome functional interaction network. Organism: Homo sapiens.

ARHGAP11A acts on [catalysis] RHOA.